Hypothesized pathways to produce C18 FA in A
Identification of Polyunsaturated Fatty Acids Synthesis Pathways in the Toxic Dinophyte Alexandrium minutum Using 13C-Labelling. Marine Remize, et al. Biomolecules. 2020 Oct;10(10):1428. PMC7600785, F8

Hypothesized pathways to produce C18 FA in A. minutum. Numbers in boxes correspond to the final AE value (white for neutral lipids and black for polar lipids). The triangles symbolize the desaturases (front-end in yellow and methyl-end in purple), the circles the enzymes involved in the PKS pathway (KS: 3-ketoacyl synthase; KR: 3-ketoacyl-ACP-reductase; DH: dehydrase; 2.2I: 2-trans, 2-cis isomerase; 2.3I: 2-trans, 3-cis isomerase; ER: enoyl reductase). The ways with dashed arrows appear to be unlikely or cannot be proven with the enrichment dynamics. NL and PL written on the routes allowing the synthesis of 18:5n-3 indicate the fraction considered for each pathway.
